MNXR151721: 2-Octaprenyl-3-methyl-6-methoxy-1,4-benzoquinol hydroxylase (anaerobic)

Reaction: NADH + 2-Octaprenyl-3-methyl-5-hydroxy-6-methoxy-1,4-benzoquinol + 3 H(+) + 2 ADP + 2 phosphate = 2-Octaprenyl-3-methyl-6-methoxy- 1,4-benzoquinol + 2 ATP + NAD(+) + 3 H2O
Mass and charge balanced.
Compounds:
- NADH (MNXM10; chebi:57945), C21H27N7O14P2, charge -2, SMILES NC(=O)C1=CN([C@@H]2O[C@H](COP(=O)([O-])OP(=O)([O-])OC[C@H]3O[C@@H](N4C=NC5=C4N=CN=C5N)[C@H](O)[C@@H]3O)[C@@H](O)[C@H]2O)C=CC1
- 2-Octaprenyl-3-methyl-5-hydroxy-6-methoxy-1,4-benzoquinol (MNXM1363937; biggM:2omhmbl), C48H74O4, charge 0, SMILES COC1=C(O)C(O)=C(C)C(CC=C(C)CCC=C(C)CCC=C(C)CCC=C(C)CCC=C(C)CCC=C(C)CCC=C(C)CCC=C(C)C)=C1O
- H(+) (MNXM1; mnx:PROTON), H, charge 1, SMILES [H+]
- ADP (MNXM40333; chebi:456216), C10H12N5O10P2, charge -3, SMILES NC1=NC=NC2=C1N=CN2[C@@H]1O[C@H](COP(=O)([O-])OP(=O)([O-])[O-])[C@@H](O)[C@H]1O
- phosphate (MNXM9; chebi:43474), HO4P, charge -2, SMILES [H]OP(=O)([O-])[O-]
- 2-Octaprenyl-3-methyl-6-methoxy- 1,4-benzoquinol (MNXM1363931; biggM:2ommbl), C48H74O3, charge 0, SMILES COC1=CC(O)=C(C)C(CC=C(C)CCC=C(C)CCC=C(C)CCC=C(C)CCC=C(C)CCC=C(C)CCC=C(C)CCC=C(C)C)=C1O
- ATP (MNXM3; chebi:30616), C10H12N5O13P3, charge -4, SMILES NC1=NC=NC2=C1N=CN2[C@@H]1O[C@H](COP(=O)([O-])OP(=O)([O-])OP(=O)([O-])[O-])[C@@H](O)[C@H]1O
- NAD(+) (MNXM8; chebi:57540), C21H26N7O14P2, charge -1, SMILES NC(=O)C1=CC=C[N+]([C@@H]2O[C@H](COP(=O)([O-])OP(=O)([O-])OC[C@H]3O[C@@H](N4C=NC5=C4N=CN=C5N)[C@H](O)[C@@H]3O)[C@@H](O)[C@H]2O)=C1
- H2O (WATER; mnx:WATER), H2O, charge 0, SMILES [H]O[H]

The same reaction in each source database:
- BiGG OMMBLHX3 (2-Octaprenyl-3-methyl-6-methoxy-1,4-benzoquinol hydroxylase (anaerobic)): 2-Octaprenyl-3-methyl-5-hydroxy-6-methoxy-1,4-benzoquinol + 2 ADP C10H12N5O10P2 + 3 H+ + Nicotinamide adenine dinucleotide - reduced + 2 Phosphate = 2-Octaprenyl-3-methyl-6-methoxy- 1,4-benzoquinol + 2 ATP C10H12N5O13P3 + 3 H2O H2O + Nicotinamide adenine dinucleotide
- VMH OMMBLHX3: 3 Water + Nicotinamide adenine dinucleotide + 2 ATP + 2-Octaprenyl-3-methyl-6-methoxy- 1,4-benzoquinol => 3 h + Nicotinamide adenine dinucleotide - reduced + 2 ADP + 2 hydrogenphosphate + 2-Octaprenyl-3-methyl-5-hydroxy-6-methoxy-1,4-benzoquinol
